PI3 (peptidase inhibitor 3, skin-derived)
Signalling relations curated in SPIKE. Organism: Homo sapiens.

- Interacts with: CELA1 [PMID 8794736]